Targets of XBP1 (part 2 of 4)
Saccharomyces cerevisiae S288C, Saccharomyces Genome Database

Regulator gene: YIL101C, Xbp1p

- GET2 (YER083C), GET complex subunit GET2: chromatin immunoprecipitation-chip, cellular response to heat
- SBH1 (YER087C-B), Arf family guanine nucleotide exchange factor SBH1: chromatin immunoprecipitation-chip, cellular response to heat
- MET6 (YER091C), 5-methyltetrahydropteroyltriglutamate-homocysteine S-methyltransferase: chromatin immunoprecipitation-chip, cellular response to heat
- IES5 (YER092W), Ies5p: chromatin immunoprecipitation-chip, cellular response to heat
- AIM11 (YER093C-A), Aim11p: chromatin immunoprecipitation-chip, cellular response to heat
- PRS2 (YER099C), ribose phosphate diphosphokinase subunit PRS2: chromatin immunoprecipitation-chip, cellular response to heat
- UBC6 (YER100W), E2 ubiquitin-conjugating protein UBC6: chromatin immunoprecipitation-chip, cellular response to heat
- RPL23B (YER117W), 60S ribosomal protein uL14 RPL23B: chromatin immunoprecipitation-chip, cellular response to heat
- YCK3 (YER123W), casein kinase YCK3: chromatin immunoprecipitation-chip, cellular response to heat
- COM2 (YER130C), Com2p: chromatin immunoprecipitation-chip, cellular response to heat
- YER137C, uncharacterized protein: chromatin immunoprecipitation-chip, cellular response to heat
- FTR1 (YER145C), high-affinity iron permease FTR1: chromatin immunoprecipitation-chip, cellular response to heat
- YER152C, 2-aminoadipate transaminase: chromatin immunoprecipitation-chip, cellular response to heat
- PET122 (YER153C), Pet122p: chromatin immunoprecipitation-chip, cellular response to heat
- BEM2 (YER155C), GTPase-activating protein BEM2: chromatin immunoprecipitation-chip, cellular response to heat
- COG3 (YER157W), Golgi transport complex subunit COG3: chromatin immunoprecipitation-chip, cellular response to heat
- GCG1 (YER163C), gamma-glutamylcyclotransferase: chromatin immunoprecipitation-chip, cellular response to heat
- YER175W-A, uncharacterized protein: chromatin immunoprecipitation-chip, cellular response to heat
- BMH1 (YER177W), 14-3-3 family protein BMH1: chromatin immunoprecipitation-chip, cellular response to heat
- MSH4 (YFL003C), MutS family protein MSH4: chromatin immunoprecipitation-chip, cellular response to heat
- BLM10 (YFL007W), proteasome activator BLM10: chromatin immunoprecipitation-chip, cellular response to heat
- CDC4 (YFL009W), SCF ubiquitin ligase complex subunit CDC4: chromatin immunoprecipitation-chip, cellular response to heat
- WWM1 (YFL010C), Wwm1p: chromatin immunoprecipitation-chip, cellular response to heat
- AUA1 (YFL010W-A), Aua1p: chromatin immunoprecipitation-chip, cellular response to heat
- YFL012W, uncharacterized protein: chromatin immunoprecipitation-chip, cellular response to heat
- HSP12 (YFL014W), lipid-binding protein HSP12: chromatin immunoprecipitation-chip, cellular response to heat
- GAT1 (YFL021W), Gat1p: chromatin immunoprecipitation-chip, cellular response to heat
- RPO41 (YFL036W), DNA-directed RNA polymerase: chromatin immunoprecipitation-chip, cellular response to heat
- TUB2 (YFL037W), beta-tubulin: chromatin immunoprecipitation-chip, cellular response to heat
- YPT1 (YFL038C), Rab family GTPase YPT1: chromatin immunoprecipitation-chip, cellular response to heat
- YFL040W, uncharacterized protein: chromatin immunoprecipitation-chip, cellular response to heat
- SEC53 (YFL045C), phosphomannomutase SEC53: chromatin immunoprecipitation-chip, cellular response to heat
- AAD6 (YFL056C), pseudo: chromatin immunoprecipitation-chip, cellular response to heat
- SNZ3 (YFL059W), pyridoxine biosynthesis protein SNZ3: chromatin immunoprecipitation-chip, cellular response to heat
- SNO3 (YFL060C), putative pyridoxal 5'-phosphate synthase: chromatin immunoprecipitation-chip, cellular response to heat
- DDI2 (YFL061W), cyanamide hydratase: chromatin immunoprecipitation-chip, cellular response to heat
- IOC3 (YFR013W), Ioc3p: chromatin immunoprecipitation-chip, cellular response to heat
- IGD1 (YFR017C), Igd1p: chromatin immunoprecipitation-chip, cellular response to heat
- YFR018C, uncharacterized protein: chromatin immunoprecipitation-chip, cellular response to heat
- FAB1 (YFR019W), 1-phosphatidylinositol-3-phosphate 5-kinase: chromatin immunoprecipitation-chip, cellular response to heat
- LSB3 (YFR024C-A), Lsb3p: chromatin immunoprecipitation-chip, cellular response to heat
- HIS2 (YFR025C), histidinol-phosphatase: chromatin immunoprecipitation-chip, cellular response to heat
- MET10 (YFR030W), sulfite reductase subunit alpha: chromatin immunoprecipitation-chip, cellular response to heat
- RPL2A (YFR031C-A), 60S ribosomal protein uL2 RPL2A: chromatin immunoprecipitation-chip, cellular response to heat
- RRT5 (YFR032C), Rrt5p: chromatin immunoprecipitation-chip, cellular response to heat
- PHO4 (YFR034C), phosphate-sensing transcription factor PHO4: chromatin immunoprecipitation-chip, cellular response to heat
- YFR035C, uncharacterized protein: chromatin immunoprecipitation-chip, cellular response to heat
- CDC26 (YFR036W), anaphase promoting complex subunit CDC26: chromatin immunoprecipitation-chip, cellular response to heat
- SAP155 (YFR040W), Sap155p: chromatin immunoprecipitation-chip, cellular response to heat
- ERJ5 (YFR041C), Erj5p: chromatin immunoprecipitation-chip, cellular response to heat
- DUG1 (YFR044C), metallodipeptidase: chromatin immunoprecipitation-chip, cellular response to heat
- CDH1 (YGL003C), Cdh1p: chromatin immunoprecipitation-chip, cellular response to heat
- RPN14 (YGL004C), Rpn14p: chromatin immunoprecipitation-chip, cellular response to heat
- YGL007C-A, uncharacterized protein: chromatin immunoprecipitation-chip, cellular response to heat
- CKB1 (YGL019W), casein kinase 2 regulatory subunit CKB1: chromatin immunoprecipitation-chip, cellular response to heat
- GET1 (YGL020C), GET complex subunit GET1: chromatin immunoprecipitation-chip, cellular response to heat
- STT3 (YGL022W), dolichyl-diphosphooligosaccharide--protein glycosyltransferase subunit STT3: chromatin immunoprecipitation-chip, cellular response to heat
- PIB2 (YGL023C), Pib2p: chromatin immunoprecipitation-chip, cellular response to heat
- PGD1 (YGL025C), Pgd1p: chromatin immunoprecipitation-chip, cellular response to heat
- RPL30 (YGL030W), 60S ribosomal protein eL30 RPL30: chromatin immunoprecipitation-chip, cellular response to heat
- ALG13 (YGL047W), N-acetylglucosaminyldiphosphodolichol N-acetylglucosaminyltransferase catalytic subunit ALG13: chromatin immunoprecipitation-chip, cellular response to heat
- OLE1 (YGL055W), stearoyl-CoA 9-desaturase: chromatin immunoprecipitation-chip, cellular response to heat
- SDS23 (YGL056C), Sds23p: chromatin immunoprecipitation-chip, cellular response to heat
- PYC1 (YGL062W), pyruvate carboxylase 1: chromatin immunoprecipitation-chip, cellular response to heat
- MRH4 (YGL064C), ATP-dependent RNA helicase: chromatin immunoprecipitation-chip, cellular response to heat
- RPB9 (YGL070C), DNA-directed RNA polymerase II core subunit RPB9: chromatin immunoprecipitation-chip, cellular response to heat
- HSF1 (YGL073W), stress-responsive transcription factor HSF1: chromatin immunoprecipitation-chip, cellular response to heat
- MMS2 (YGL087C), E2 ubiquitin-conjugating protein MMS2: chromatin immunoprecipitation-chip, cellular response to heat
- LIF1 (YGL090W), Lif1p: chromatin immunoprecipitation-chip, cellular response to heat
- USE1 (YGL098W), SNAP receptor USE1: chromatin immunoprecipitation-chip, cellular response to heat
- MLC1 (YGL106W), Mlc1p: chromatin immunoprecipitation-chip, cellular response to heat
- RMD9 (YGL107C), Rmd9p: chromatin immunoprecipitation-chip, cellular response to heat
- CDC20 (YGL116W), ubiquitin-protein transferase activating protein CDC20: chromatin immunoprecipitation-chip, cellular response to heat
- SCS3 (YGL126W), fatty acyl-CoA diphosphatase: chromatin immunoprecipitation-chip, cellular response to heat
- SOH1 (YGL127C), mediator complex subunit SOH1: chromatin immunoprecipitation-chip, cellular response to heat
- CEG1 (YGL130W), mRNA guanylyltransferase: chromatin immunoprecipitation-chip, cellular response to heat
- PCL10 (YGL134W), Pcl10p: chromatin immunoprecipitation-chip, cellular response to heat
- RPL1B (YGL135W), 60S ribosomal protein uL1 RPL1B: chromatin immunoprecipitation-chip, cellular response to heat
- MRM2 (YGL136C), 21S rRNA (uridine2791-2'-O) methyltransferase: chromatin immunoprecipitation-chip, cellular response to heat
- SEC27 (YGL137W), coatomer subunit beta': chromatin immunoprecipitation-chip, cellular response to heat
- YGL140C, uncharacterized protein: chromatin immunoprecipitation-chip, cellular response to heat
- PEX14 (YGL153W), Pex14p: chromatin immunoprecipitation-chip, cellular response to heat
- YIP5 (YGL161C), Yip5p: chromatin immunoprecipitation-chip, cellular response to heat
- SUT1 (YGL162W), Sut1p: chromatin immunoprecipitation-chip, cellular response to heat
- RAD54 (YGL163C), DNA-dependent ATPase RAD54: chromatin immunoprecipitation-chip, cellular response to heat
- SAE2 (YGL175C), ssDNA endodeoxyribonuclease SAE2: chromatin immunoprecipitation-chip, cellular response to heat
- TOS3 (YGL179C), serine/threonine protein kinase TOS3: chromatin immunoprecipitation-chip, cellular response to heat
- STR3 (YGL184C), cystathionine beta-lyase STR3: chromatin immunoprecipitation-chip, cellular response to heat
- YGL188C-A, uncharacterized protein: chromatin immunoprecipitation-chip, cellular response to heat
- COX13 (YGL191W), cytochrome c oxidase subunit VIa: chromatin immunoprecipitation-chip, cellular response to heat
- MCM6 (YGL201C), MCM DNA helicase complex subunit MCM6: chromatin immunoprecipitation-chip, cellular response to heat
- SKI8 (YGL213C), SKI complex subunit WD repeat protein SKI8: chromatin immunoprecipitation-chip, cellular response to heat
- BOL2 (YGL220W), Bol2p: chromatin immunoprecipitation-chip, cellular response to heat
- TAN1 (YGL232W), putative tRNA acetyltransferase: chromatin immunoprecipitation-chip, cellular response to heat
- MTO1 (YGL236C), tRNA modification protein MTO1: chromatin immunoprecipitation-chip, cellular response to heat
- KAP114 (YGL241W), karyopherin KAP114: chromatin immunoprecipitation-chip, cellular response to heat
- ANK1 (YGL242C), ankyrin repeat-containing protein ANK1: chromatin immunoprecipitation-chip, cellular response to heat
- GUS1 (YGL245W), glutamate--tRNA ligase GUS1: chromatin immunoprecipitation-chip, cellular response to heat
- ZRT1 (YGL255W), high-affinity Zn(2+) transporter ZRT1: chromatin immunoprecipitation-chip, cellular response to heat
- MNT2 (YGL257C), alpha-1,3-mannosyltransferase MNT2: chromatin immunoprecipitation-chip, cellular response to heat
- YGL262W, uncharacterized protein: chromatin immunoprecipitation-chip, cellular response to heat
- STF2 (YGR008C), ATPase-stabilizing factor family protein: chromatin immunoprecipitation-chip, cellular response to heat
- YGR017W, uncharacterized protein: chromatin immunoprecipitation-chip, cellular response to heat
- UGA1 (YGR019W), 4-aminobutyrate transaminase: chromatin immunoprecipitation-chip, cellular response to heat
- VMA7 (YGR020C), H(+)-transporting V1 sector ATPase subunit F: chromatin immunoprecipitation-chip, cellular response to heat
- TIM21 (YGR033C), Tim21p: chromatin immunoprecipitation-chip, cellular response to heat
- YGR035C, uncharacterized protein: chromatin immunoprecipitation-chip, cellular response to heat
- UFD1 (YGR048W), polyubiquitin-binding protein UFD1: chromatin immunoprecipitation-chip, cellular response to heat
- MUP1 (YGR055W), Mup1p: chromatin immunoprecipitation-chip, cellular response to heat
- COX18 (YGR062C), membrane insertase COX18: chromatin immunoprecipitation-chip, cellular response to heat
- UPF3 (YGR072W), Upf3p: chromatin immunoprecipitation-chip, cellular response to heat
- PAC10 (YGR078C), tubulin-binding prefolding complex subunit PAC10: chromatin immunoprecipitation-chip, cellular response to heat
- YGR079W, uncharacterized protein: chromatin immunoprecipitation-chip, cellular response to heat
- SLX9 (YGR081C), Slx9p: chromatin immunoprecipitation-chip, cellular response to heat
- RPL11B (YGR085C), 60S ribosomal protein uL5 RPL11B: chromatin immunoprecipitation-chip, cellular response to heat
- TEL2 (YGR099W), Tel2p: chromatin immunoprecipitation-chip, cellular response to heat
- GTF1 (YGR102C), glutamyl-tRNA(Gln) amidotransferase subunit F: chromatin immunoprecipitation-chip, cellular response to heat
- VMA21 (YGR105W), Vma21p: chromatin immunoprecipitation-chip, cellular response to heat
- CLB6 (YGR109C), B-type cyclin CLB6: chromatin immunoprecipitation-chip, cellular response to heat
- DAM1 (YGR113W), Dam1p: chromatin immunoprecipitation-chip, cellular response to heat
- ASN2 (YGR124W), asparagine synthase (glutamine-hydrolyzing) 2: chromatin immunoprecipitation-chip, cellular response to heat
- VSB1 (YGR125W), Vsb1p: chromatin immunoprecipitation-chip, cellular response to heat
- SYF2 (YGR129W), Syf2p: chromatin immunoprecipitation-chip, cellular response to heat
- FHN1 (YGR131W), Fhn1p: chromatin immunoprecipitation-chip, cellular response to heat
- PHB1 (YGR132C), prohibitin subunit PHB1: chromatin immunoprecipitation-chip, cellular response to heat
- LSB1 (YGR136W), Lsb1p: chromatin immunoprecipitation-chip, cellular response to heat
- CBF2 (YGR140W), Cbf2p: chromatin immunoprecipitation-chip, cellular response to heat
- VPS62 (YGR141W), Vps62p: chromatin immunoprecipitation-chip, cellular response to heat
- BTN2 (YGR142W), Btn2p: chromatin immunoprecipitation-chip, cellular response to heat
- RSR1 (YGR152C), Ras family GTPase RSR1: chromatin immunoprecipitation-chip, cellular response to heat
- YGR153W, uncharacterized protein: chromatin immunoprecipitation-chip, cellular response to heat
- PTI1 (YGR156W), cleavage polyadenylation factor subunit PTI1: chromatin immunoprecipitation-chip, cellular response to heat
- RTS3 (YGR161C), Rts3p: chromatin immunoprecipitation-chip, cellular response to heat
- YGR161W-C, uncharacterized protein: chromatin immunoprecipitation-chip, cellular response to heat
- PSD2 (YGR170W), phosphatidylserine decarboxylase 2: chromatin immunoprecipitation-chip, cellular response to heat
- ERG1 (YGR175C), squalene monooxygenase: chromatin immunoprecipitation-chip, cellular response to heat
- TIM13 (YGR181W), protein translocase subunit TIM13: chromatin immunoprecipitation-chip, cellular response to heat
- QCR9 (YGR183C), ubiquinol--cytochrome-c reductase subunit 9: chromatin immunoprecipitation-chip, cellular response to heat
- TYS1 (YGR185C), tyrosine--tRNA ligase TYS1: chromatin immunoprecipitation-chip, cellular response to heat
- FYV8 (YGR196C), Fyv8p: chromatin immunoprecipitation-chip, cellular response to heat
- SNG1 (YGR197C), Sng1p: chromatin immunoprecipitation-chip, cellular response to heat
- ELP2 (YGR200C), Elongator subunit ELP2: chromatin immunoprecipitation-chip, cellular response to heat
- YGR201C, uncharacterized protein: chromatin immunoprecipitation-chip, cellular response to heat
- YGR204C-A, uncharacterized protein: chromatin immunoprecipitation-chip, cellular response to heat
- ADE3 (YGR204W), trifunctional formate-tetrahydrofolate ligase/methenyltetrahydrofolate cyclohydrolase/methylenetetrahydrofolate dehydrogenase ADE3: chromatin immunoprecipitation-chip, cellular response to heat
- TDA10 (YGR205W), putative ATP-dependent kinase: chromatin immunoprecipitation-chip, cellular response to heat
- CIR1 (YGR207C), Cir1p: chromatin immunoprecipitation-chip, cellular response to heat
- TRX2 (YGR209C), thioredoxin TRX2: chromatin immunoprecipitation-chip, cellular response to heat
- RTA1 (YGR213C), Rta1p: chromatin immunoprecipitation-chip, cellular response to heat
- DIE2 (YGR227W), dolichyl-P-Glc:Glc(2)Man(9)GlcNAc(2)-PP-dolichol alpha-1,2- glucosyltransferase: chromatin immunoprecipitation-chip, cellular response to heat
- SPG1 (YGR236C), Spg1p: chromatin immunoprecipitation-chip, cellular response to heat
- LSC2 (YGR244C), succinate--CoA ligase (GDP-forming) subunit beta: chromatin immunoprecipitation-chip, cellular response to heat
- MGA1 (YGR249W), Mga1p: chromatin immunoprecipitation-chip
- ENO1 (YGR254W), phosphopyruvate hydratase ENO1: chromatin immunoprecipitation-chip, cellular response to heat
- COQ6 (YGR255C), putative N,N-dimethylaniline monooxygenase COQ6: chromatin immunoprecipitation-chip, cellular response to heat
- BUD32 (YGR262C), serine/threonine protein kinase BUD32: chromatin immunoprecipitation-chip, cellular response to heat
- HUA1 (YGR268C), Hua1p: chromatin immunoprecipitation-chip, cellular response to heat
- RTT102 (YGR275W), Rtt102p: chromatin immunoprecipitation-chip, cellular response to heat
- ERV29 (YGR284C), protein ERV29: chromatin immunoprecipitation-chip, cellular response to heat
- ZUO1 (YGR285C), zuotin: chromatin immunoprecipitation-chip, cellular response to heat
- IMA1 (YGR287C), oligo-1,6-glucosidase IMA1: chromatin immunoprecipitation-chip, cellular response to heat
- SHU1 (YHL006C), Shu1p: chromatin immunoprecipitation-chip, cellular response to heat
- STE20 (YHL007C), mitogen-activated protein kinase kinase kinase kinase STE20: chromatin immunoprecipitation-chip, cellular response to heat
- ETP1 (YHL010C), Etp1p: chromatin immunoprecipitation-chip, cellular response to heat
- YLF2 (YHL014C), Ylf2p: chromatin immunoprecipitation-chip, cellular response to heat
- YHL017W, uncharacterized protein: chromatin immunoprecipitation-chip, cellular response to heat
- NPR3 (YHL023C), Npr3p: chromatin immunoprecipitation-chip, cellular response to heat
- WSC4 (YHL028W), Wsc4p: chromatin immunoprecipitation-chip, cellular response to heat; chromatin immunoprecipitation-chip
- OCA5 (YHL029C), Oca5p: chromatin immunoprecipitation-chip, cellular response to heat; chromatin immunoprecipitation-chip
- GUT1 (YHL032C), glycerol kinase: chromatin immunoprecipitation-chip, cellular response to heat
- MUP3 (YHL036W), Mup3p: chromatin immunoprecipitation-chip, cellular response to heat
- CBP2 (YHL038C), Cbp2p: chromatin immunoprecipitation-chip, cellular response to heat
- ARN1 (YHL040C), siderophore transporter: chromatin immunoprecipitation-chip, cellular response to heat
- DFP4 (YHL044W), DUP240 family protein: chromatin immunoprecipitation-chip, cellular response to heat
- ARN2 (YHL047C), siderophore transporter: chromatin immunoprecipitation-chip, cellular response to heat
- TDA3 (YHR009C), Tda3p: chromatin immunoprecipitation-chip, cellular response to heat
- ARG4 (YHR018C), argininosuccinate lyase ARG4: chromatin immunoprecipitation-chip, cellular response to heat
- THR1 (YHR025W), homoserine kinase: chromatin immunoprecipitation-chip, cellular response to heat
- DAP2 (YHR028C), dipeptidyl aminopeptidase: chromatin immunoprecipitation-chip, cellular response to heat
- VMA10 (YHR039C-A), H(+)-transporting V1 sector ATPase subunit G: chromatin immunoprecipitation-chip, cellular response to heat
- BCD1 (YHR040W), Bcd1p: chromatin immunoprecipitation-chip, cellular response to heat
- SRB2 (YHR041C), Srb2p: chromatin immunoprecipitation-chip, cellular response to heat
- NCP1 (YHR042W), NADPH--hemoprotein reductase: chromatin immunoprecipitation-chip, cellular response to heat
- CPR2 (YHR057C), peptidylprolyl isomerase CPR2: chromatin immunoprecipitation-chip, cellular response to heat
- FYV4 (YHR059W), mitochondrial 37S ribosomal protein mS41 FYV4: chromatin immunoprecipitation-chip, cellular response to heat
- VMA22 (YHR060W), Vma22p: chromatin immunoprecipitation-chip, cellular response to heat
- GIC1 (YHR061C), Gic1p: chromatin immunoprecipitation-chip, cellular response to heat
- SSZ1 (YHR064C), ribosome-associated complex protein SSZ1: chromatin immunoprecipitation-chip, cellular response to heat
- OSH3 (YHR073W), oxysterol-binding protein related protein OSH3: chromatin immunoprecipitation-chip, cellular response to heat
- SAM35 (YHR083W), SAM complex subunit SAM35: chromatin immunoprecipitation-chip, cellular response to heat
- MSR1 (YHR091C), arginine--tRNA ligase MSR1: chromatin immunoprecipitation-chip, cellular response to heat
- HXT1 (YHR094C), hexose transporter HXT1: chromatin immunoprecipitation-chip, cellular response to heat
- SFB3 (YHR098C), Sfb3p: chromatin immunoprecipitation-chip, cellular response to heat
- YPT35 (YHR105W), Ypt35p: chromatin immunoprecipitation-chip, cellular response to heat
- UBA4 (YHR111W), Uba4p: chromatin immunoprecipitation-chip, cellular response to heat
- BZZ1 (YHR114W), Bzz1p: chromatin immunoprecipitation-chip, cellular response to heat
- COX23 (YHR116W), Cox23p: chromatin immunoprecipitation-chip, cellular response to heat
- MSH1 (YHR120W), mismatch repair ATPase MSH1: chromatin immunoprecipitation-chip, cellular response to heat
- FUR1 (YHR128W), uracil phosphoribosyltransferase: chromatin immunoprecipitation-chip, cellular response to heat
- YHR140W, uncharacterized protein: microarray RNA expression level
- RPL42B (YHR141C), 60S ribosomal protein eL42 RPL42B: chromatin immunoprecipitation-chip, cellular response to heat
- CHS7 (YHR142W), Chs7p: chromatin immunoprecipitation-chip, cellular response to heat
- DCD1 (YHR144C), deoxycytidine monophosphate deaminase: chromatin immunoprecipitation-chip, cellular response to heat
- MRPL6 (YHR147C), mitochondrial 54S ribosomal protein uL6m MRPL6: chromatin immunoprecipitation-chip, cellular response to heat
- MTC6 (YHR151C), Mtc6p: chromatin immunoprecipitation-chip, cellular response to heat
- SPO12 (YHR152W), Spo12p: chromatin immunoprecipitation-chip, cellular response to heat
- MPC2 (YHR162W), mitochondrial pyruvate carrier: chromatin immunoprecipitation-chip, cellular response to heat
- PRP8 (YHR165C), U4/U6-U5 snRNP complex subunit PRP8: chromatin immunoprecipitation-chip, cellular response to heat
- OYE2 (YHR179W), NADPH dehydrogenase: chromatin immunoprecipitation-chip, cellular response to heat
- PFS1 (YHR185C), Pfs1p: chromatin immunoprecipitation-chip, cellular response to heat
- GPI16 (YHR188C), GPI-anchor transamidase subunit GPI16: chromatin immunoprecipitation-chip, cellular response to heat
- PTH1 (YHR189W), aminoacyl-tRNA hydrolase: chromatin immunoprecipitation-chip, cellular response to heat
- ERG9 (YHR190W), bifunctional farnesyl-diphosphate farnesyltransferase/squalene synthase: chromatin immunoprecipitation-chip, cellular response to heat
- LNP1 (YHR192W), Lnp1p: chromatin immunoprecipitation-chip, cellular response to heat
- MDM31 (YHR194W), Mdm31p: chromatin immunoprecipitation-chip, cellular response to heat
- RIX1 (YHR197W), Rix1p: chromatin immunoprecipitation-chip, cellular response to heat
- RPS4B (YHR203C), 40S ribosomal protein eS4 RPS4B: chromatin immunoprecipitation-chip, cellular response to heat
- MNL1 (YHR204W), alpha-1,2-mannosidase MNL1: chromatin immunoprecipitation-chip, cellular response to heat
- CRG1 (YHR209W), S-adenosylmethionine-dependent methyltransferase: chromatin immunoprecipitation-chip, cellular response to heat
- YHR213W-A, uncharacterized protein: chromatin immunoprecipitation-chip, cellular response to heat
- YHR213W-B, uncharacterized protein: chromatin immunoprecipitation-chip, cellular response to heat
- YIL001W, uncharacterized protein: chromatin immunoprecipitation-chip, cellular response to heat
- INP51 (YIL002C), phosphoinositide 5-phosphatase INP51: chromatin immunoprecipitation-chip, cellular response to heat
- EPS1 (YIL005W), protein disulfide isomerase EPS1: chromatin immunoprecipitation-chip, cellular response to heat
- YIA6 (YIL006W), NAD+ transporter: chromatin immunoprecipitation-chip, cellular response to heat
- URM1 (YIL008W), ubiquitin-related modifier URM1: chromatin immunoprecipitation-chip, cellular response to heat
- MNT3 (YIL014W), alpha-1,3-mannosyltransferase MNT3: chromatin immunoprecipitation-chip, cellular response to heat
- SNL1 (YIL016W), Snl1p: chromatin immunoprecipitation-chip, cellular response to heat
- RPL2B (YIL018W), 60S ribosomal protein uL2 RPL2B: chromatin immunoprecipitation-chip, cellular response to heat
- HIS6 (YIL020C), 1-(5-phosphoribosyl)-5- ((5-phosphoribosylamino)methylideneamino)imidazole-4-carboxamide isomerase HIS6: chromatin immunoprecipitation-chip, cellular response to heat
- ATG45 (YIL024C), Atg45p: chromatin immunoprecipitation-chip, cellular response to heat
- IRR1 (YIL026C), cohesin subunit IRR1: chromatin immunoprecipitation-chip, cellular response to heat
- SSM4 (YIL030C), E3 ubiquitin-protein ligase SSM4: chromatin immunoprecipitation-chip, cellular response to heat
- BCY1 (YIL033C), cAMP-dependent protein kinase regulatory subunit BCY1: chromatin immunoprecipitation-chip, cellular response to heat
- CAP2 (YIL034C), F-actin-capping protein subunit beta: chromatin immunoprecipitation-chip, cellular response to heat
- PKP1 (YIL042C), protein kinase PKP1: chromatin immunoprecipitation-chip, cellular response to heat
- PCL7 (YIL050W), Pcl7p: chromatin immunoprecipitation-chip, cellular response to heat
- MMF1 (YIL051C), isoleucine biosynthesis protein MMF1: chromatin immunoprecipitation-chip, cellular response to heat
- SNP1 (YIL061C), U1 snRNP complex subunit SNP1: chromatin immunoprecipitation-chip, cellular response to heat
- RPS24B (YIL069C), 40S ribosomal protein eS24 RPS24B: chromatin immunoprecipitation-chip, cellular response to heat
- RPN2 (YIL075C), proteasome regulatory particle base subunit RPN2: chromatin immunoprecipitation-chip, cellular response to heat
- AVT7 (YIL088C), Avt7p: chromatin immunoprecipitation-chip, cellular response to heat
- YIL092W, uncharacterized protein: chromatin immunoprecipitation-chip, cellular response to heat
- RSM25 (YIL093C), mitochondrial 37S ribosomal protein mS23 RSM25: chromatin immunoprecipitation-chip, cellular response to heat
- SGA1 (YIL099W), glucan 1,4-alpha-glucosidase: chromatin immunoprecipitation-chip, cellular response to heat
- XBP1 (YIL101C), Xbp1p: chromatin immunoprecipitation-chip, cellular response to heat
- YIL102C, uncharacterized protein: chromatin immunoprecipitation-chip, cellular response to heat
- NUP159 (YIL115C), FG-nucleoporin NUP159: chromatin immunoprecipitation-chip, cellular response to heat
- PRM5 (YIL117C), pheromone-regulated protein PRM5: chromatin immunoprecipitation-chip, cellular response to heat
- RHO3 (YIL118W), Rho family GTPase RHO3: chromatin immunoprecipitation-chip, cellular response to heat
- QDR1 (YIL120W), multidrug transporter: chromatin immunoprecipitation-chip, cellular response to heat
- SIM1 (YIL123W), putative glucosidase SIM1: chromatin immunoprecipitation-chip, cellular response to heat
- STH1 (YIL126W), RSC chromatin remodeling complex ATPase subunit STH1: chromatin immunoprecipitation-chip, cellular response to heat
- RPL16A (YIL133C), 60S ribosomal protein uL13 RPL16A: chromatin immunoprecipitation-chip, cellular response to heat
- FLX1 (YIL134W), flavin adenine dinucleotide transporter FLX1: chromatin immunoprecipitation-chip, cellular response to heat
- SSL2 (YIL143C), TFIIH/NER complex ATPase/helicase subunit SSL2: chromatin immunoprecipitation-chip, cellular response to heat
- RPL40A (YIL148W), ubiquitin-60S ribosomal protein eL40 RPL40A fusion protein: chromatin immunoprecipitation-chip, cellular response to heat
- RRD1 (YIL153W), peptidylprolyl isomerase RRD1: chromatin immunoprecipitation-chip, cellular response to heat
- UBP7 (YIL156W), ubiquitin-specific protease UBP7: chromatin immunoprecipitation-chip, cellular response to heat
- POT1 (YIL160C), acetyl-CoA C-acyltransferase: chromatin immunoprecipitation-chip, cellular response to heat
- DJP1 (YIR004W), Djp1p: chromatin immunoprecipitation-chip, cellular response to heat
- PRI1 (YIR008C), DNA primase subunit PRI1: chromatin immunoprecipitation-chip, cellular response to heat
- SQT1 (YIR012W), Sqt1p: chromatin immunoprecipitation-chip, cellular response to heat
- VLD1 (YIR014W), Vld1p: chromatin immunoprecipitation-chip, cellular response to heat
- RPR2 (YIR015W), ribonuclease P protein subunit RPR2: chromatin immunoprecipitation-chip, cellular response to heat
- INA22 (YIR024C), Ina22p: chromatin immunoprecipitation-chip, cellular response to heat
- MND2 (YIR025W), Mnd2p: chromatin immunoprecipitation-chip, cellular response to heat
- NRE1 (YIR035C), sepiapterin reductase family protein: chromatin immunoprecipitation-chip, cellular response to heat
- SYS1 (YJL004C), Sys1p: chromatin immunoprecipitation-chip, cellular response to heat
- CCT8 (YJL008C), chaperonin-containing T-complex subunit CCT8: chromatin immunoprecipitation-chip, cellular response to heat
- NOP9 (YJL010C), RNA-binding RNA processing protein NOP9: chromatin immunoprecipitation-chip, cellular response to heat
- VTC4 (YJL012C), Vtc4p: chromatin immunoprecipitation-chip, cellular response to heat
- MPS3 (YJL019W), Mps3p: chromatin immunoprecipitation-chip, cellular response to heat
- BBC1 (YJL020C), Bbc1p: chromatin immunoprecipitation-chip, cellular response to heat
- RNR2 (YJL026W), ribonucleotide-diphosphate reductase subunit RNR2: chromatin immunoprecipitation-chip, cellular response to heat
- KAR2 (YJL034W), Hsp70 family ATPase KAR2: chromatin immunoprecipitation-chip, cellular response to heat
- TAD2 (YJL035C), tRNA(adenine34) deaminase: chromatin immunoprecipitation-chip, cellular response to heat
- SNX4 (YJL036W), Snx4p: chromatin immunoprecipitation-chip, cellular response to heat
- NSP1 (YJL041W), FG-nucleoporin NSP1: chromatin immunoprecipitation-chip, cellular response to heat
- MHP1 (YJL042W), Mhp1p: chromatin immunoprecipitation-chip, cellular response to heat
- GYP6 (YJL044C), GTPase-activating protein GYP6: chromatin immunoprecipitation-chip, cellular response to heat
- UBX6 (YJL048C), Ubx6p: chromatin immunoprecipitation-chip, cellular response to heat
- MTR4 (YJL050W), ATP-dependent RNA helicase MTR4: chromatin immunoprecipitation-chip, cellular response to heat
- ZAP1 (YJL056C), Zap1p: chromatin immunoprecipitation-chip, cellular response to heat
- LAS21 (YJL062W), mannose-ethanolamine phosphotransferase LAS21: chromatin immunoprecipitation-chip, cellular response to heat
- ARG2 (YJL071W), acetyl-CoA:L-glutamate N-acetyltransferase: chromatin immunoprecipitation-chip, cellular response to heat
- YJL077W-B, uncharacterized protein: chromatin immunoprecipitation-chip, cellular response to heat
- PRY1 (YJL079C), sterol-binding protein: chromatin immunoprecipitation-chip, cellular response to heat
- ARP4 (YJL081C), Arp4p: chromatin immunoprecipitation-chip, cellular response to heat
- ARG3 (YJL088W), ornithine carbamoyltransferase: chromatin immunoprecipitation-chip, cellular response to heat
- SIP4 (YJL089W), Sip4p: chromatin immunoprecipitation-chip, cellular response to heat
- LSB6 (YJL100W), 1-phosphatidylinositol 4-kinase LSB6: chromatin immunoprecipitation-chip, cellular response to heat
- GSH1 (YJL101C), glutamate--cysteine ligase: chromatin immunoprecipitation-chip, cellular response to heat
- MEF2 (YJL102W), mitochondrial elongation factor MEF2: chromatin immunoprecipitation-chip, cellular response to heat
- YJL107C, uncharacterized protein: chromatin immunoprecipitation-chip, cellular response to heat
- PRM10 (YJL108C), pheromone-regulated protein PRM10: chromatin immunoprecipitation-chip, cellular response to heat
- PHO86 (YJL117W), Pho86p: chromatin immunoprecipitation-chip, cellular response to heat
- MCO6 (YJL127C-B), Mco6p: chromatin immunoprecipitation-chip, cellular response to heat
- DPI8 (YJL133C-A), Dpi8p: chromatin immunoprecipitation-chip, cellular response to heat
- RPS21B (YJL136C), 40S ribosomal protein eS21 RPS21B: chromatin immunoprecipitation-chip, cellular response to heat
- YAK1 (YJL141C), serine/threonine protein kinase YAK1: chromatin immunoprecipitation-chip, cellular response to heat
- ROQ1 (YJL144W), Roq1p: chromatin immunoprecipitation-chip, cellular response to heat
- RPA34 (YJL148W), DNA-directed RNA polymerase I subunit RPA34: chromatin immunoprecipitation-chip, cellular response to heat
- FBP26 (YJL155C), fructose-2,6-bisphosphatase: chromatin immunoprecipitation-chip, cellular response to heat
- CIS3 (YJL158C), Cis3p: chromatin immunoprecipitation-chip, cellular response to heat
- JJJ2 (YJL162C), Jjj2p: chromatin immunoprecipitation-chip, cellular response to heat
- TPK1 (YJL164C), cAMP-dependent protein kinase catalytic subunit TPK1: chromatin immunoprecipitation-chip, cellular response to heat
- SET2 (YJL168C), histone methyltransferase SET2: chromatin immunoprecipitation-chip, cellular response to heat
- TOH1 (YJL171C), Toh1p: chromatin immunoprecipitation-chip, cellular response to heat
- SWI3 (YJL176C), Swi3p: chromatin immunoprecipitation-chip, cellular response to heat
- RPL17B (YJL177W), 60S ribosomal protein uL22 RPL17B: chromatin immunoprecipitation-chip, cellular response to heat
- MNN11 (YJL183W), alpha-1,6-mannosyltransferase: chromatin immunoprecipitation-chip, cellular response to heat
